MNXR204534: reaction in the MetaNetX namespace

Reaction: PMF [side 1] + diclofenac beta-D-glucosiduronic acid [side 1] = PMF [side 2] + diclofenac beta-D-glucosiduronic acid [side 2]
Mass and charge balanced. Transport between compartments.
Compounds:
- PMF (MNXM01; mnx:PMF), H, charge 1, SMILES [H+]
- diclofenac beta-D-glucosiduronic acid (MNXM510850; chebi:59609), C20H19Cl2NO8, charge 0, SMILES O=C(CC1=CC=CC=C1NC1=C(Cl)C=CC=C1Cl)O[C@@H]1O[C@H](C(=O)O)[C@@H](O)[C@H](O)[C@H]1O

The same reaction in each source database:
- VMH DCF_GLCt2: h [extracellular] + Diclofenac Acyl Glucuronide [extracellular] => h [cytosol] + Diclofenac Acyl Glucuronide [cytosol]
- VMH DCF_GLCt2pp: h [periplasm] + Diclofenac Acyl Glucuronide [periplasm] => h [cytosol] + Diclofenac Acyl Glucuronide [cytosol]
